Compound: Nafenopin glucuronide
KEGG compound C11608

[Properties]
* Formula: C26H30O9
* Exact mass: 486.189
* Mol weight: 486.511

[Cross-references]
* PubChem: 13773
* ChEBI: 7450
* NIKKAJI: J2.775.249G
